Regulon: TsrR regulon
Organism: Shewanella sp W3-18-1
Source: RegPrecise 3
Regulator type: Transcription factor
Size: 12 genes in 2 operons
Method: comparative genomics reconstruction; positions are relative to the first gene's start codon
Biological process: Thiosulfate reduction
Effector: Thiosulfate
Regulator family: [Other]
Regulator locus tag: Sputw3181_0585
Regulog: TsrR - Shewanellaceae

Regulated operons:
- tsrA-tsrB-tsrC-tsrD-tsrG-tsrH-tsrI-tsrY-tsrR. Sites: TTTTTTTTATAACTAAAACAGG at -253 (score 5.8); GCTTTTTTACTTCTAAAAAACA at -232 (score 6). Genes: tsrA (Sputw3181_0577): Predicted thiosulfate respiratory reductase, cytochrome c-552/4 subunit TsrA; tsrB (Sputw3181_0578): Predicted thiosulfate respiratory reductase, rhodanese domain protein TsrB; tsrC (Sputw3181_0579): Predicted thiosulfate respiratory reductase maturation protein TsrC, peptidyl-prolyl cis-trans isomerase; tsrD (Sputw3181_0580): Predicted thiosulfate respiratory reductase maturation protein TsrD, cytochrome c-type heme lyase; tsrG (Sputw3181_0581): Predicted thiosulfate respiratory reductase maturation protein, outer-membrane lipoprotein TsrG; tsrH (Sputw3181_0582): Predicted thiosulfate respiratory reductase maturation protein TsrH; tsrI (Sputw3181_0583): Predicted thiosulfate respiratory reductasematuration protein TsrI (ATPase); tsrY (Sputw3181_0584): Predicted thiosulfate respiratory reductase maturation transmembrane protein TsrJ; tsrR (Sputw3181_0585): Predicted transcriptional regulator, winged HTH domain.
- ccmF-2-ccmL-ccmH. Sites: TGTTTTTTAGAAGTAAAAAAGC at -334 (score 6); CCTGTTTTAGTTATAAAAAAAA at -313 (score 5.8). Genes: ccmF-2 (Sputw3181_0576): Cytochrome c heme lyase subunit CcmF; ccmL (Sputw3181_0575): Cytochrome c heme lyase subunit CcmL; ccmH (Sputw3181_0574): Thioredoxin.
